Aristolindiquinone
KEGG compound C10300

[Properties]
  Formula: C12H10O4
  Exact mass: 218.0579
  Mol weight: 218.20

[Cross-references]
  CAS: 86533-36-0
  PubChem: 12486
  KNApSAcK: C00002794
  NIKKAJI: J38.788F
